Organism: Saccharomyces cerevisiae S288C
Source: YHTP2008, clusters from affinity purification and mass spectrometry

Subunits:
- ABF2
- ASE1

Complex: High-throughput cluster 247